ube2ia (ZFIN:ZDB-GENE-010607-1)
Organism: Danio rerio
Type: Gene Ontology causal activity model

Annotated activities:
- ube2ia acts causally upstream of or within heart looping [genetic interaction: PMID 28285006]
- ube2ia acts causally upstream of or within embryonic heart tube elongation [genetic interaction: PMID 28285006]
- ube2ia acts causally upstream of or within definitive hemopoiesis [genetic interaction: PMID 25757417]